Pathway: lanosterol biosynthesis
Organism: Cochliobolus lunatus (Filamentous fungus) (Curvularia lunata)

Class: Terpene metabolism

Sub-pathway: lanosterol from farnesyl diphosphate
Step 1 of 3: Squalene synthase clz20, gene clz20, UniProt A0A345BJQ0, EC 2.5.1.21
  2 (2E,6E)-farnesyl diphosphate + NADH + H(+) = squalene + 2 diphosphate + NAD(+) [RHEA:32299]
  2 (2E,6E)-farnesyl diphosphate + NADPH + H(+) = squalene + 2 diphosphate + NADP(+) [RHEA:32295]
  Cofactors: Mg(2+)
  Location: Membrane; Single-pass membrane protein
  Evidence for the pathway: by similarity
